Relations of Homo sapiens FLRT1 in Comparative Toxicogenomics Database, through Pathway Commons
This database curates links between chemicals and genes. Its gene-to-gene pairs are inferred by rule, often only because both genes are linked to the same chemical, so the cited papers may not show a direct effect.

FLRT1 has its expression controlled by NOG [PMID 27188386].
FLRT1 is affected by 17beta-estradiol [PMID 14699072]; Resveratrol [PMID 23557933]; all-trans-retinoic acid [PMID 23724009, 33167477]; cisplatin [PMID 27392435]; cyclosporin A [PMID 20106945]; dorsomorphin [PMID 27188386]; entinostat [PMID 27188386]; nickel atom [PMID 24768652, 25583101]; raloxifene hydrochloride [PMID 14699072]; tamoxifen [PMID 14699072]; trichostatin A [PMID 24935251, 26272509, 27188386]; triclosan [PMID 30510588]; valproic acid [PMID 25979313].